SynGO synapse annotation of Ntng2
Organism: Mus musculus
Type: Gene Ontology causal activity model
Rationale: Basal synaptic transmission was significantly reduced at MPP-DG synapses of netrin-G2-KO mice. MPP-DG synapses of netrin-G2-KO mice showed significantly increased PPR at all interstimulus intervals. PTP at the SC-CA1 synapses was facilitated in netrin-G2-KO. LTP induced by TBuS (an LTP-stimulation protocol) at SC-CA1 synapses was increased in netrin-G2-KO mice.. Experimental description: Materials and Methods Electrophysiology. Mice were deeply anesthetized with halothane (Takeda) and killed by decapitation.
Gene products: Ntng2

Annotated activities:
1. activity of Ntng2 [PMID 25411505]
   part of: modulation of chemical synaptic transmission (occurs in Schaffer collateral - CA1 synapse) [PMID 25411505]
2. activity of Ntng2 [PMID 25411505]
   part of: modulation of chemical synaptic transmission (occurs in glutamatergic synapse (part of hippocampal formation)) [PMID 25411505]